Organism: Saccharomyces cerevisiae S288C
Source: YMDB

Proteins
Guanylate kinase (GUK1, YDR454C, P15454); ATP synthase subunit beta, mitochondrial (ATP2, YJR121W, P00830); Putative inosine-5'-monophosphate dehydrogenase IMD1 (IMD1, YAR073W, P39567); Adenylate kinase (ADK1, SCRG_00298, B3LG61)

Metabolites
5'-Phosphoribosyl-N-formylglycinamide; L-Glutamine; Glycine; Coenzyme A; 5-Aminoimidazole ribonucleotide; 5-Phosphoribosylamine; 5-amino-1-(5-phospho-D-ribosyl)imidazole-4-carboxylate; N10-Formyl-THF; Adenosine monophosphate; Fumaric acid; Adenosine triphosphate; NAD; Tetrahydrofolic acid; NADH; Pyrophosphate; Guanosine diphosphate; Guanosine monophosphate; L-Glutamic acid; Xanthylic acid; SAICAR; Inosinic acid; Formic acid; 2-(Formamido)-N1-(5-phospho-D-ribosyl)acetamidine; Phosphoribosyl pyrophosphate; 5,6,7,8-Tetrahydrofolic acid; 5-Amino-1-(5-phospho-D-ribosyl)imidazole; 2'-Deoxyadenosine; 2'-Deoxyguanosine; 10-Formyltetrahydrofolic acid; GTP; (2S)-2-[5-Amino-1-(5-phospho-beta-D-ribosyl)imidazole-4-carboxamido]succinic acid; 5-Amino-1-(5-phospho-D-ribosyl)imidazole-4-carboxamide; dATP; itaconic acid; itaconyl-CoA; dGTP; dTTP; 2-formamido-N(1)-(5-phospho-D-ribosyl)acetamidine; N(2)-formyl-N(1)-(5-phospho-D-ribosyl)glycinamide; potassium atom; PPPi; hydron; N6-(1,2-Dicarboxyethyl)-AMP; water; L-Aspartic acid; dGDP; dADP; phosphate; ADP; Acadesine; Magnesium; Zinc; Potassium; Hydrogen carbonate; Adenosylcobalamin; Cobalamin; Triphosphate; N5-Carboxyaminoimidazole ribonucleotide; 4Fe-4S; FAICAR; N1-(5-phospho-β-D-ribosyl)glycinamide; tetrahydropteroyl mono-L-glutamate

Reactions of these enzymes among the pathway's metabolites
1. ADP + phosphate + hydron <=> water + hydron + Adenosine triphosphate; enzyme: ATP synthase subunit beta, mitochondrial (ATP2)
2. Adenosine diphosphate + Phosphate + 4 Hydrogen Ion <=> Water + 3 Hydrogen Ion + Adenosine triphosphate; enzyme: ATP synthase subunit beta, mitochondrial (ATP2)
3. Adenosine monophosphate => Adenosine triphosphate + ADP; enzyme: Adenylate kinase (ADK1)
4. Adenosine monophosphate => Adenosine triphosphate + Adenosine diphosphate; enzyme: Adenylate kinase (ADK1)
5. Guanosine monophosphate + Adenosine triphosphate => ADP + Guanosine diphosphate; enzyme: Guanylate kinase (GUK1)
6. Guanosine monophosphate + dATP <=> dADP + Guanosine diphosphate; enzyme: Guanylate kinase (GUK1)
7. Guanosine monophosphate + Adenosine triphosphate => Adenosine diphosphate + Guanosine diphosphate; enzyme: Guanylate kinase (GUK1)
8. Inosinic acid + NAD + Water => NADH + Hydrogen Ion + Xanthylic acid; enzyme: Putative inosine-5'-monophosphate dehydrogenase IMD1 (IMD1)

Pathway: purine nucleotides de novo biosynthesis (PW002478)